Organism: Homo sapiens

Steps in order:

Step 1. GTSE1 binds TP53
Since MDM2-mediated ubiquitination of TP53 promotes translocation of TP53 to the cytosol, and since GTSE1-facilitated translocation of TP53 to the cytosol depends on the functional MDM2 (with no reported interaction between GTSE1 and MDM2) (Monte et al. 2004), it is plausible that GTSE1 binds to TP53 polyubiquitinated by MDM2. The interaction between TP53 and GTSE1 involves the C-terminal regulatory domain of TP53 and the C-terminus of GTSE1 (Monte et al. 2003).
Equation: PolyUb-TP53 Tetramer + p-S435-GTSE1 -> p-S435-GTSE1:PolyUb-TP53 Tetramer
Location: nucleoplasm
Where:
  PolyUb-TP53 Tetramer = complex of 4 PolyUb-TP53
  PolyUb-TP53: with ubiquitinylated lysine
  p-S435-GTSE1: with O-phospho-L-serine at 435
  p-S435-GTSE1:PolyUb-TP53 Tetramer = complex of PolyUb-TP53 Tetramer, p-S435-GTSE1
Evidence (PubMed): 12750368, 14707141
Follows, from another pathway: MDM2 ubiquitinates TP53; GTSE1 translocates to the nucleus
Followed by: step 2

Step 2. GTSE1 promotes translocation of TP53 to the cytosol
Binding of GTSE1 to TP53 (p53) in the nucleus promotes translocation of TP53 to the cytosol. This process is dependent on the nuclear export signal (NES) of GTSE1 (Monte et al. 2004).
Equation: p-S435-GTSE1:PolyUb-TP53 Tetramer [nucleoplasm] -> p-S435-GTSE1:PolyUb-TP53 Tetramer [cytosol]
Evidence (PubMed): 14707141
Followed by: step 3

Step 3. GTSE1 facilitates proteasome-mediated degradation of TP53
GTSE1 promotes down-regulation of TP53 in a proteasome-dependent way. Nuclear export of TP53 facilitated by GTSE1 and MDM2likely makes ubiquitinated TP53 available to the proteasome machinery. GTSE1-mediated decrease of TP53 levels is needed for the G2 checkpoint recovery (cell cycle re-entry after DNA damage induced G2 arrest) and rescues cells from DNA damage induced apoptosis during S/G2 phase (Monte et al. 2003, Monte et al. 2004).
Equation: p-S435-GTSE1:PolyUb-TP53 Tetramer -> p-S435-GTSE1 + ubiquitin
Location: cytosol
Catalysed by: 26S proteasome, endopeptidase activity
Where:
  ubiquitin = any of RPS27A(1-76), UBA52(1-76), UBB(1-76), UBB(77-152), UBB(153-228), UBC(1-76), UBC(77-152), UBC(153-228), UBC(229-304), UBC(305-380), UBC(381-456), UBC(457-532), UBC(533-608), UBC(609-684)
  26S proteasome = complex of 20S CP, 19S regulatory particle
  20S CP = complex of 2 20S CP inner ring, 2 20S CP outer ring
  20S CP inner ring = complex of PSMB3, PSMB7, PSMB5, PSMB6, PSMB4, PSMB2, PSMB1
  20S CP outer ring = complex of PSMA6, PSMA3, PSMA7, PSMA1, PSMA5, PSMA2, PSMA4
  19S regulatory particle = complex of 19S RP lid, 19S RP base
  19S RP lid = complex of PSMD8, LP2
  LP2 = complex of 19S RP Lid Module 1, 19S RP LP3
  19S RP Lid Module 1 = complex of PSMD11, RPN8:RPN5:RPN9:RPN11
  RPN8:RPN5:RPN9:RPN11 = complex of PSMD14, PSMD7, PSMD12, PSMD13
  19S RP LP3 = complex of PSMD6, PSMD3, SEM1
  19S RP base = complex of ADRM1, PSMD1, RPT5:RPT4, PSMC2:PSMC1:PSMD2, RPT3:RPT6
  RPT5:RPT4 = complex of PSMC6, PSMC3
  PSMC2:PSMC1:PSMD2 = complex of RPT1:RPT2, PSMD2
  RPT1:RPT2 = complex of PSMC1, PSMC2
  RPT3:RPT6 = complex of PSMC5, PSMC4
Evidence (PubMed): 12750368, 14707141

Genes (sub-pathways included) (139): ABRAXAS1, ADRM1, ATM, ATR, ATRIP, BABAM1, BABAM2, BARD1, BLM, BRCA1, BRCC3, BRIP1, CCNA1, CCNA2, CCNB1, CCNB2, CDC25A, CDC25C, CDC45, CDC6, CDC7, CDK1, CDK2, CHEK1, CHEK2, CLSPN, DBF4, DNA2, EXO1, GTSE1, H2AX, H2BC1, H2BC11, H2BC12, H2BC12L, H2BC13, H2BC14, H2BC15, H2BC17, H2BC21, H2BC26, H2BC3, H2BC4, H2BC5, H2BC9, H3-4, H4C1, HERC2, HUS1, KAT5, MCM10, MCM2, MCM3, MCM4, MCM5, MCM6, MCM7, MCM8, MDC1, MRE11, NBN, NSD2, ORC1, ORC2, ORC3, ORC4, ORC5, ORC6, PIAS4, PKMYT1, PSMA1, PSMA2, PSMA3, PSMA4, PSMA5, PSMA6, PSMA7, PSMB1, PSMB2, PSMB3, PSMB4, PSMB5, PSMB6, PSMB7, PSMC1, PSMC2, PSMC3, PSMC4, PSMC5, PSMC6, PSMD1, PSMD11, PSMD12, PSMD13, PSMD14, PSMD2, PSMD3, PSMD6, PSMD7, PSMD8, RAD1, RAD17, RAD50, RAD9A, RAD9B, RBBP8, RFC2, RFC3, RFC4, RFC5, RHNO1, RMI1, RMI2, RNF168, RNF8, RPA1, RPA2, RPA3, RPS27A, SEM1, SFN, TOP3A, TOPBP1, TP53, TP53BP1, UBA52, UBB, UBC, UBE2N, UBE2V2, UIMC1, WEE1, WRN, YWHAB, YWHAE, YWHAG, YWHAH, YWHAQ, YWHAZ

These steps make up the pathway: G2/M Checkpoints
Reactome R-HSA-69481

Part of: Cell Cycle Checkpoints
Child pathways:
- G2/M DNA replication checkpoint
- Activation of ATR in response to replication stress
- G2/M DNA damage checkpoint

G2/M checkpoints include the checks for damaged DNA, unreplicated DNA, and checks that ensure that the genome is replicated once and only once per cell cycle. If cells pass these checkpoints, they follow normal transition to the M phase. However, if any of these checkpoints fail, mitotic entry is prevented by specific G2/M checkpoint events.
The G2/M checkpoints can fail due to the presence of unreplicated DNA or damaged DNA. In such instances, the cyclin-dependent kinase, Cdc2(Cdk1), is maintained in its inactive, phosphorylated state, and mitotic entry is prevented. Events that ensure that origins of DNA replication fire once and only once per cell cycle are also an example of a G2/M checkpoint.
In the event of high levels of DNA damage, the cells may also be directed to undergo apopotosis (not covered).